A lipid-related gene of Rattus norvegicus (LIPID MAPS Proteome Database).

Summary: an acute phase reactant protein; may have a role in the acute inflammation response [RGD, Feb 2006]
GO function: drug binding (IDA)
GO process: acute inflammatory response to antigenic stimulus (IEP); acute-phase response (IEA); cellular response to glucocorticoid stimulus (IEP); cellular response to growth hormone stimulus (IEP); cellular response to retinoic acid (IEP); chronic inflammatory response to antigenic stimulus (IEP); organ regeneration (IEP); regulation of immune system process (IEA); response to drug (IEP); response to lipopolysaccharide (IEP); response to organic cyclic compound (IEP); response to vitamin E (IEP); transport (IEA)
GO component: extracellular space (IDA)
Domains: A1A_glycop; Calycin; Calycin-like; Lipocalin/cytosolic fatty-acid binding domain

The entry described above is Orm1, orosomucoid 1 (Rattus norvegicus).